iKS1317 (BioModels BIOMD0000001087): Butirosin and neomycin biosynthesis
Organism: an unnamed organism
3 reactions and 10 genes.
The model assigns no subsystems; reactions are grouped by the KEGG pathway of their KEGG reaction, so a group may be only a fragment of its pathway.

1. FMN reductase (FMNRx), EC 1.5.1.42
   FMN + H+ + NADH => Reduced FMN + NAD+  (cytoplasm)
   Genes: SCE15.12c

2. FMN reductase (FMNRx2), EC 1.5.1.38
   FMN + H+ + NADPH => Reduced FMN + NADP+  (cytoplasm)
   Genes: SCE15.12c or SCBAC1A6.26c

3. glucokinase (D-glucose:ATP) (HEX1), EC 2.7.1.2
   ATP + D-Glucose => ADP + D-Glucose 6-phosphate + H+  (cytoplasm)
   Genes: SCO2126 or SCAH10.25 or SCG22.23c or (SCO4145 and SCO5059) or SCO0063 or SCD95A.18c or SCO6110

Genes: SCE15.12c, SCBAC1A6.26c, SCO2126, SCAH10.25, SCG22.23c, SCO4145, SCO5059, SCO0063, SCD95A.18c, SCO6110